MNXR121254: reaction in the MetaNetX namespace

Reaction: GMP + RNA = an [RNA]-3'-ribonucleoside-3'-(5'-diphosphoguanosine) + a 3'-half-tRNA molecule with a 5'-OH end
Not balanced or not checked.

The same reaction in each source database:
- MetaCyc RXN-17910: an [RNA]-3'-ribonucleoside-3'-(5'-diphosphoguanosine) + a 5'-hydroxy-ribonucleotide-3'-[RNA] => a ribonucleic acid + GMP + H+
